Tetrahydrouridine
Macaca fascicularis, Comparative Toxicogenomics Database, MeSH D013767

Tetrahydrouridine results in decreased activity of protein:
- CDA (PMID 21804305)
